# SIBLING family
Organism: Homo sapiens
Source: HGNC, mainclass

Members (5):
1. DMP1, DSPP, IBSP, MEPE, SPP1